4-amino-4-deoxy-alpha-L-arabinose undecaprenyl phosphate biosynthesis in Escherichia coli (strain 55989 / EAEC)

Class: Glycolipid biosynthesis

Sub-pathway: 4-amino-4-deoxy-alpha-L-arabinose undecaprenyl phosphate from UDP-4-deoxy-4-formamido-beta-L-arabinose and undecaprenyl phosphate
Step 1 of 2: Undecaprenyl-phosphate 4-deoxy-4-formamido-L-arabinose transferase, gene arnC (EC55989_2500), UniProt B7LAR9, EC 2.4.2.53
  UDP-4-deoxy-4-formamido-beta-L-arabinose + di-trans,octa-cis-undecaprenyl phosphate = 4-deoxy-4-formamido-alpha-L-arabinopyranosyl di-trans,octa-cis-undecaprenyl phosphate + UDP [RHEA:27722]
  Location: Cell inner membrane; Multi-pass membrane protein
  Evidence for the pathway: by sequence model
Step 2 of 2: Probable 4-deoxy-4-formamido-L-arabinose-phosphoundecaprenol deformylase ArnD, gene arnD (EC55989_2502), UniProt B7LAS1, EC 3.5.1.n3
  4-deoxy-4-formamido-alpha-L-arabinopyranosyl di-trans,octa-cis-undecaprenyl phosphate + H2O = 4-amino-4-deoxy-alpha-L-arabinopyranosyl di-trans,octa-cis-undecaprenyl phosphate + formate [RHEA:27734]
  Function: Catalyzes the deformylation of 4-deoxy-4-formamido-L-arabinose-phosphoundecaprenol to 4-amino-4-deoxy-L-arabinose-phosphoundecaprenol. The modified arabinose is attached to lipid A and is required for resistance to polymyxin and cationic antimicrobial peptides.
  Evidence for the pathway: by sequence model
